ModelSEED model template for mycobacteria. Each reaction is followed by the functional roles that bring it into a model.

Acetyl-CoA + Butyryl-CoA <=> CoA + 3-Oxohexanoyl-CoA (rxn00874; conditional)
  requires: 3-ketoacyl-CoA thiolase [isoleucine degradation] (EC 2.3.1.16) OR 3-ketoacyl-CoA thiolase (EC 2.3.1.16) OR Acetyl-CoA acetyltransferase (EC 2.3.1.9)
NAD + (S)-Hydroxyhexanoyl-CoA <=> NADH + H+ + 3-Oxohexanoyl-CoA (rxn03249; conditional)
  requires: (Enoyl-CoA hydratase [isoleucine degradation] (EC 4.2.1.17) AND 3-hydroxyacyl-CoA dehydrogenase (EC 1.1.1.35)) OR long-chain-3-hydroxyacyl-CoA dehydrogenase (EC 1.1.1.211) OR 3-hydroxyacyl-CoA dehydrogenase (EC 1.1.1.35)
NAD + Hexadecanol <=> NADH + H+ + Hexadecanal (rxn01781; conditional)
  requires: hexadecanol dehydrogenase (EC 1.1.1.164) OR long-chain-alcohol dehydrogenase (EC 1.1.1.192)
H2O + NAD + Hexadecanal <=> NADH + 2 H+ + Palmitate (rxn01247; conditional)
ATP + CoA + Palmitate => PPi + AMP + Palmitoyl-CoA (rxn00947; conditional)
  requires: Long-chain-fatty-acid--CoA ligase (EC 6.2.1.3) OR Acetoacetyl-CoA synthetase [leucine] (EC 6.2.1.16)
FAD + H+ + Glutaryl-CoA <=> CO2 + Crotonyl-CoA + FADH2 (rxn01802; conditional)
  requires: glutaryl-CoA dehydrogenase (EC 1.3.99.7)
(S)-3-Hydroxydodecanoyl-CoA <=> H2O + (2E)-Dodecenoyl-CoA (rxn02911; conditional)
  requires: Enoyl-CoA hydratase (EC 4.2.1.17)
FAD + Lauroyl-CoA <=> FADH2 + (2E)-Dodecenoyl-CoA (rxn02720; conditional)
Acetyl-CoA + Lauroyl-CoA <=> CoA + 3-Oxotetradecanoyl-CoA (rxn06510; conditional)
  requires: 3-ketoacyl-CoA thiolase [isoleucine degradation] (EC 2.3.1.16) OR 3-ketoacyl-CoA thiolase (EC 2.3.1.16)
NAD + (S)-3-Hydroxytetradecanoyl-CoA <=> NADH + H+ + 3-Oxotetradecanoyl-CoA (rxn06777; conditional)
  requires: (Enoyl-CoA hydratase [isoleucine degradation] (EC 4.2.1.17) AND 3-hydroxyacyl-CoA dehydrogenase (EC 1.1.1.35)) OR long-chain-3-hydroxyacyl-CoA dehydrogenase (EC 1.1.1.211) OR 3-hydroxyacyl-CoA dehydrogenase (EC 1.1.1.35)
NAD + (S)-3-Hydroxyhexadecanoyl-CoA <=> NADH + H+ + 3-Oxopalmitoyl-CoA (rxn03239; conditional)
  requires: (Enoyl-CoA hydratase [isoleucine degradation] (EC 4.2.1.17) AND 3-hydroxyacyl-CoA dehydrogenase (EC 1.1.1.35)) OR long-chain-3-hydroxyacyl-CoA dehydrogenase (EC 1.1.1.211) OR 3-hydroxyacyl-CoA dehydrogenase (EC 1.1.1.35)
Acetyl-CoA + Myristoyl-CoA <=> CoA + 3-Oxopalmitoyl-CoA (rxn02804; conditional)
  requires: 3-ketoacyl-CoA thiolase [isoleucine degradation] (EC 2.3.1.16) OR 3-ketoacyl-CoA thiolase (EC 2.3.1.16)
(S)-3-Hydroxyhexadecanoyl-CoA <=> H2O + (2E)-Hexadecenoyl-CoA (rxn03240; conditional)
  requires: Enoyl-CoA hydratase (EC 4.2.1.17)
FAD + Palmitoyl-CoA <=> FADH2 + (2E)-Hexadecenoyl-CoA (rxn00946; conditional)
(S)-3-Hydroxytetradecanoyl-CoA <=> H2O + (2E)-Tetradecenoyl-CoA (rxn03241; conditional)
  requires: Enoyl-CoA hydratase (EC 4.2.1.17)
FAD + Myristoyl-CoA <=> FADH2 + (2E)-Tetradecenoyl-CoA (rxn02803; conditional)
NAD + (S)-3-Hydroxydodecanoyl-CoA <=> NADH + H+ + 3-Oxododecanoyl-CoA (rxn03242; conditional)
  requires: (Enoyl-CoA hydratase [isoleucine degradation] (EC 4.2.1.17) AND 3-hydroxyacyl-CoA dehydrogenase (EC 1.1.1.35)) OR long-chain-3-hydroxyacyl-CoA dehydrogenase (EC 1.1.1.211) OR 3-hydroxyacyl-CoA dehydrogenase (EC 1.1.1.35)
Acetyl-CoA + Decanoyl-CoA <=> CoA + 3-Oxododecanoyl-CoA (rxn03243; conditional)
  requires: 3-ketoacyl-CoA thiolase [isoleucine degradation] (EC 2.3.1.16) OR 3-ketoacyl-CoA thiolase (EC 2.3.1.16)
NAD + (S)-Hydroxydecanoyl-CoA <=> NADH + H+ + 3-Oxodecanoyl-CoA (rxn03244; conditional)
  requires: (Enoyl-CoA hydratase [isoleucine degradation] (EC 4.2.1.17) AND 3-hydroxyacyl-CoA dehydrogenase (EC 1.1.1.35)) OR long-chain-3-hydroxyacyl-CoA dehydrogenase (EC 1.1.1.211) OR 3-hydroxyacyl-CoA dehydrogenase (EC 1.1.1.35)
Acetyl-CoA + Octanoyl-CoA <=> CoA + 3-Oxodecanoyl-CoA (rxn02680; conditional)
  requires: 3-ketoacyl-CoA thiolase [isoleucine degradation] (EC 2.3.1.16) OR 3-ketoacyl-CoA thiolase (EC 2.3.1.16)
(S)-Hydroxydecanoyl-CoA <=> H2O + (2E)-Decenoyl-CoA (rxn03245; conditional)
  requires: Enoyl-CoA hydratase (EC 4.2.1.17)
FAD + Decanoyl-CoA <=> FADH2 + (2E)-Decenoyl-CoA (rxn03253; conditional)
NAD + (S)-Hydroxyoctanoyl-CoA <=> NADH + H+ + 3-Oxooctanoyl-CoA (rxn03246; conditional)
  requires: (Enoyl-CoA hydratase [isoleucine degradation] (EC 4.2.1.17) AND 3-hydroxyacyl-CoA dehydrogenase (EC 1.1.1.35)) OR long-chain-3-hydroxyacyl-CoA dehydrogenase (EC 1.1.1.211) OR 3-hydroxyacyl-CoA dehydrogenase (EC 1.1.1.35)
Acetyl-CoA + Hexanoyl-CoA <=> CoA + 3-Oxooctanoyl-CoA (rxn03248; conditional)
  requires: 3-ketoacyl-CoA thiolase [isoleucine degradation] (EC 2.3.1.16) OR 3-ketoacyl-CoA thiolase (EC 2.3.1.16)
(S)-Hydroxyoctanoyl-CoA <=> H2O + (2E)-Octenoyl-CoA (rxn03247; conditional)
  requires: Enoyl-CoA hydratase (EC 4.2.1.17)
FAD + Octanoyl-CoA <=> FADH2 + (2E)-Octenoyl-CoA (rxn02679; conditional)
(S)-Hydroxyhexanoyl-CoA <=> H2O + (2E)-Hexenoyl-CoA (rxn03250; conditional)
FAD + Hexanoyl-CoA <=> FADH2 + (2E)-Hexenoyl-CoA (rxn03251; conditional)
cis,cis-3,6-Dodecadienoyl-CoA <=> trans,cis-Lauro-2,6-dienoyl-CoA (rxn03254; conditional)
  requires: dodecenoyl-CoA isomerase (EC 5.3.3.8)
NAD + 1-Alcohol <=> NADH + H+ + RCHO (rxn05871; conditional)
  requires: alcohol dehydrogenase (EC 1.1.1.1) OR alcohol dehydrogenase [NAD(P)+] (EC 1.1.1.71)
H2O + NAD + RCHO <=> NADH + H+ + Fatty acid (rxn15053; gapfilling)
H2O + A + RCHO <=> AH2 + Fatty acid (rxn15054; gapfilling)

The pathway above is Fatty acid degradation.